Pathway figure: FabT, a Bacterial Transcriptional Repressor That Limits Futile Fatty Acid Biosynthesis
Paper: FabT, a Bacterial Transcriptional Repressor That Limits Futile Fatty Acid Biosynthesis. Clara Lambert, et al. Microbiol Mol Biol Rev. 2022 Sep;86(3):e00029-22. PMC9491164, F1
Possible Homo sapiens genes, matched automatically to the figure's text: HSD17B8, ELDR, DECR1, MCAT, ATP8A2, NDUFAB1, CPAT1, WDTC1, ACACB, ACACA, GPR3, PRTN3

Caption: Fatty acid synthesis pathway (FASII) in food and pathogenic Lactobacillales. (A) FASII comprises a first initiation phase for precursor synthesis, followed by the recursive elongation cycle. The mature acyl-ACP products supply fatty acids for phospholipid synthesis. Products of FabM/FabN are unsaturated (in gold), while those of FabI/FabK are saturated. Proteins performing the same functions may vary according to species. (B) FASII genes are clustered in streptococci (S. pneumoniae, S. agalactiae, S. pyogenes), E. faecalis, and L. lactis, and share a similar genetic organization. Proteins (in panel A) or coding genes (in panel B) are in green for initiation functions, red for elongation functions, brown for FA-modifying functions, and gray for phospholipid synthesis functions. fabF1 is also named fabO. In panel A, the dashed arrow represents the shunt leading to unsaturated FA synthesis; in (B) dark blue, fabT; purple and light blue, acpA and acpB, respectively. Bent arrows, transcription start sites (, ); dashed bent arrow, suggested transcription reinitiation site (); *FabT binding sites; a single star represents one or two closely localized consensus sequences.
